Organism: Mus musculus
Source: PhosphoSitePlus regulatory sites

Modified sites with a known effect (5):
- Y63 phosphorylation: IQNTGDYyDLYGGEK | domain SH2 | function: enzymatic activity, inhibited; phosphorylation | process: cell growth, altered | PMID 18827006
- Y279 phosphorylation: ENKNKNRyKNILPFD | domain Y_phosphatase | function: phosphorylation; enzymatic activity, induced | process: cell cycle regulation | PMID 18827006
- Y304 phosphorylation: PNEPVSDyINANIIM | domain Y_phosphatase | function: molecular association, regulation | protein binding: GRB2 (induced) | PMID 8995399
- Y542 phosphorylation: SKRKGHEyTNIKYSL | function: molecular association, regulation; intracellular localization; enzymatic activity, induced | process: carcinogenesis, induced; cell growth, induced; transcription, induced; cell adhesion, altered; signaling pathway regulation | protein binding: GRB2 (induced); SHPS1 (induced); Vinculin (induced); Calnexin (induced); GRP78 (induced); IP3R1 (induced) | PMID 11779868; 12923167; 16905534; 33033382; 33574084; 34582250; 35034964
- Y580 phosphorylation: REDSARVyENVGLMQ | function: molecular association, regulation; phosphorylation; enzymatic activity, induced | protein binding: GRB2 (induced) | note: ERK phosphorylation/activation | PMID 11779868; 18827006

Protein: Ptpn11 (protein tyrosine phosphatase, non-receptor type 11)
Protein type: EC 3.1.3.48; Motility/polarity/chemotaxis; PHOSPHATASE; Protein phosphatase, tyrosine (non-receptor)
UniProt: P35235
